Pantothenate and CoA biosynthesis in Lactiplantibacillus plantarum
Subsystem of Ankrah2021 - Genome scale metabolic model of Drosophila gut microbe Lactobacillus plantarum (BioModels MODEL2002040006), a genome-scale metabolic model of Lactiplantibacillus plantarum. It holds 1 reaction and 3 genes.

1. Acyl carrier protein synthase (ACPS2), EC 2.7.8.7
   apoprotein + CoA → acyl carrier protein + H+ + Adenosine 3,5-bisphosphate  (cytoplasm)
   Genes: (LpDm1_2877 and LpDm1_3097) or (LpDm1_2842 and LpDm1_3097)

Genes: LpDm1_2877, LpDm1_3097, LpDm1_2842